NSF: innate immunity interactions
Curated in InnateDB. Organism: Homo sapiens.

- ADRB2 physically associates with NSF (physical association). coimmunoprecipitation, epithelial cell, embryonic kidney cell line, PMID 23798571